AMP biosynthesis via salvage pathway in Paraburkholderia xenovorans (strain LB400)

Class: Purine metabolism

Sub-pathway: AMP from ADP
Step 1 of 1: Adenylate kinase, gene adk (Bxeno_A3633), UniProt Q13UR8, EC 2.7.4.3
  AMP + ATP = 2 ADP [RHEA:12973]
  Location: Cytoplasm
  Evidence for the pathway: by sequence model

Sub-pathway: AMP from adenine
Step 1 of 1: Adenine phosphoribosyltransferase, gene apt (Bxeno_A0347), UniProt Q145V4, EC 2.4.2.7
  AMP + diphosphate = 5-phospho-alpha-D-ribose 1-diphosphate + adenine [RHEA:16609]
  Location: Cytoplasm
  Function: Catalyzes a salvage reaction resulting in the formation of AMP, that is energically less costly than de novo synthesis.
  Evidence for the pathway: by sequence model
